Possible Homo sapiens genes, matched automatically to the figure's text: SDS

Caption: Tocochromanol Biosynthetic Pathways in Maize.Precursor pathways are summarized in gray boxes. The seven quantified compounds are shown in black text with their corresponding structures. Key a priori genes are in bold italicized text at the pathway step(s) executed by their encoded enzyme with the eight a priori genes identified in this study highlighted in red text. Compound abbreviations: SDP, solanesyl diphosphate; Phytyl-DP, phytyl diphosphate; GGDP, geranylgeranyl diphosphate; HGA, homogentisic acid; MSBQ, 2-methyl-6-solanyl-1,4-benzoquinol; MPBQ, 2-methyl-6-phytyl-1,4-benzoquinol; MGGBQ, 2-methyl-6-geranylgeranyl-1,4-benzoquinol; PQ-9, plastoquinone-9; DMPBQ, 2,3-dimethyl-6-phytyl-1,4-benzoquinol; and DMGGBQ, 2,3-dimethyl-5-geranylgeranyl-1,4-benzoquinol. Gene abbreviations: 1-deoxy-d-xylulose-5-phosphate synthase (dxs2 and 3); arogenate/prephenate dehydrogenase family protein (arodeH2); solanesyl diphosphate synthase (sds); phytol kinase (vte5); phytol phosphate kinase (vte6); p-hydroxyphenylpyruvate dioxygenase (hppd1); homogentisate geranylgeranyltransferase (hggt1); MPBQ/MSBQ/MGGBQ methyltransferase (vte3); and γ-tocopherol methyltransferase (vte4).
Paper: Novel Loci Underlie Natural Variation in Vitamin E Levels in Maize Grain. Christine H. Diepenbrock, et al. Plant Cell. 2017 Oct;29(10):2374-2392. PMC5774569, F1
Pathway figure: Tocochromanol Biosynthetic Pathways in Maize.Precursor pathways are summarized in gray boxes
